Protein: Tgfbr2 (transforming growth factor, beta receptor II)
Species: Mus musculus
Database: PhosphoSitePlus regulatory sites
Protein type: EC 2.7.11.30; KINASE; Kinase, protein; Membrane protein, integral; Oncoprotein; Protein kinase, Ser/Thr (receptor); Protein kinase, TKL
UniProt: Q62312-1

Modified sites with a known effect (1):
- Y309 phosphorylation: KIFPYEEySSWKTEK | domain PK_Tyr_Ser-Thr | process: cytoskeletal reorganization; cell growth, altered | note: important for TGF beta -induced cell invasion | PMID 18174260
